Curated chemical-gene interactions, Comparative Toxicogenomics Database
Organism: Rattus norvegicus

The compound results in decreased expression of protein:
- Slc6a4 (PMID 16054768)

Interactions in context:
- the compound inhibits the reaction [neurotropin affects the expression of BDNF mRNA] (PMID 25283187)
- the compound inhibits the reaction [neurotropin affects the phosphorylation of CREB1 protein] (PMID 25283187)
- the compound inhibits the reaction [Cocaine results in increased expression of DUSP8 mRNA] (PMID 9813294)

Compound: 5,7-Dihydroxytryptamine (MeSH D015116)
